Curated chemical-gene interactions, Comparative Toxicogenomics Database
Organism: Homo sapiens

Interactions in context:
- the compound inhibits the reaction [N-Methylscopolamine binds to CHRM1 protein] (PMID 9846649)
- the compound inhibits the reaction [N-Methylscopolamine binds to CHRM2 protein] (PMID 9846649)
- the compound inhibits the reaction [N-Methylscopolamine binds to CHRM3 protein] (PMID 9846649)
- the compound inhibits the reaction [N-Methylscopolamine binds to CHRM4 protein] (PMID 9846649)
- the compound inhibits the reaction [N-Methylscopolamine binds to CHRM5 protein] (PMID 9846649)
- the compound inhibits the reaction [Acetylcholine results in increased activity of [CHRNA3 protein binds to CHRNB2 protein]] (PMID 16931985)
- the compound inhibits the reaction [Acetylcholine results in increased activity of [CHRNA3 protein binds to CHRNB4 protein]] (PMID 16931985)
- the compound inhibits the reaction [Acetylcholine results in increased activity of [CHRNA4 protein binds to CHRNB2 protein]] (PMID 16931985)
- the compound inhibits the reaction [Acetylcholine results in increased activity of CHRNA7 protein] (PMID 16931985)

Compound: Rocuronium (MeSH D000077123)
